A lipid-related gene of Mus musculus (LIPID MAPS Proteome Database).

EC Number: 5.3.3.8
Catalytic Activity: (3Z)-dodec-3-enoyl-CoA = (2E)-dodec-2-enoyl- CoA.
Function: Able to isomerize both 3-cis and 3-trans double bonds into the 2-trans form in a range of enoyl-CoA species. Has a preference for 3-trans substrates (By similarity). {ECO:0000250}.
Ptm: Acetylation of Lys-60 is observed in liver mitochondria from fasted mice but not from fed mice. {ECO:0000269 PubMed:23576753, ECO:0000269 PubMed:23806337}.
Similarity: Contains 1 ACB (acyl-CoA-binding) domain. {ECO:0000255 PROSITE-ProRule:PRU00573}.
Similarity: In the C-terminal section; belongs to the enoyl-CoA hydratase/isomerase family. {ECO:0000305}.
Subcellular Location: Isoform 1: Mitochondrion {ECO:0000250}.
Subcellular Location: Isoform 2: Peroxisome matrix {ECO:0000250}.
KEGG pathways: Fatty acid degradation; Peroxisome
BioCyc pathways: fatty acid beta-oxidation I
GO function: dodecenoyl-CoA delta-isomerase activity (IEA); fatty-acyl-CoA binding (IEA)
GO process: fatty acid beta-oxidation (IEA); fatty acid catabolic process (ISS)
GO component: mitochondrion (IDA); peroxisomal matrix (ISS); peroxisome (IDA)
Domains: Acyl-CoA-binding protein, ACBP; Acyl-CoA-binding protein, ACBP, conserved site; ClpP/crotonase-like domain; Crotonase_core_superfam; FERM/acyl-CoA-binding protein, 3-helical bundle

The entry described above is Eci2, enoyl-Coenzyme A delta isomerase 2 (Mus musculus).